MNXR202017: reaction in the MetaNetX namespace

Reaction: geranylgeranyl diphosphate = diphosphate + beta-araneosene
Mass and charge balanced.
Compounds:
- geranylgeranyl diphosphate (MNXM1102545; chebi:57533), C20H33O7P2, charge -3, SMILES CC(C)=CCCC(C)=CCCC(C)=CCCC(C)=CCOP(=O)([O-])OP(=O)([O-])[O-]
- diphosphate (MNXM11; chebi:33019), HO7P2, charge -3, SMILES [H]OP(=O)([O-])OP(=O)([O-])[O-]
- beta-araneosene (MNXM1378072; chebi:193074), C20H32, charge 0, SMILES CC(C)=C1CC[C@@]2(C)C/C=C(\C)CC/C=C(\C)CC[C@H]12

The same reaction in each source database:
- Rhea 73991: geranylgeranyl diphosphate = beta-araneosene + diphosphate
